# Pyruvate carboxylase (pcxa, UniProt A0A0R4IFJ4)

Organism: not recorded
Cofactors: Biotin
EC: 6.4.1.1

## Reactions catalysed
Adenosine triphosphate + Pyruvic acid + Hydrogen carbonate => Adenosine diphosphate + Phosphate + Oxalacetic acid

## Function
Catalyzes a 2-step reaction, involving the ATP-dependent carboxylation of the covalently attached biotin in the first step and the transfer of the carboxyl group to pyruvate in the second.